SML1 (SGD:S000004523)
GO-CAM causal activity model. Organism: Saccharomyces cerevisiae S288C.

Annotated activities:
- SML1 acts in mitochondrion organization [PMID 9774971]
- SML1 acts in DNA damage response [PMID 9774971]
- SML1 has ribonucleoside-diphosphate reductase inhibitor activity; input RNR1 [PMID 27155231]
Other statements:
- SML1 (located in cytoplasm) [PMID 14562095]
- SML1 (located in nucleus) [PMID 14562095]